Text mining of the figure suggests these Homo sapiens genes: IDH2, ROS1, CDK2
Text mining of the figure suggests these Mus musculus genes: Idh2, Ros1, Cdk2

Caption: Graphical abstract of the senescence pathway in Idh2-deficient conditions. Idh2 deficiency-induced ROS generation accelerates p53 and p21 signaling pathways which inhibit Cdk2 expression. Furthermore, overexpression of Idh2 prevented senescence-associated phenotypes by decreasing the levels of senescence signaling pathway-associated proteins p21 and p53.
Paper: Reactive oxygen species-mediated senescence is accelerated by inhibiting Cdk2 in Idh2-deficient conditions. Unbin Chae, et al. Aging (Albany NY). 2019 Sep 15;11(17):7242-7256. PMC6756887, F8
Pathway figure: Graphical abstract of the senescence pathway in Idh2-deficient conditions
